Organism: Methanococcus maripaludis (strain C5 / ATCC BAA-1333)

Sub-pathway: dUMP from dCTP
Step 1 of 1: dCTP deaminase, dUMP-forming, gene dcd (MmarC5_0152), UniProt A4FW98, EC 3.5.4.30
  dCTP + 2 H2O = dUMP + NH4(+) + diphosphate [RHEA:19205]
  Evidence for the pathway: by sequence model

Pathway: dUMP biosynthesis (pyrimidine metabolism) in Methanococcus maripaludis (strain C5 / ATCC BAA-1333).
